CIAO1: pathway-derived functional interactions
Reactome functional interaction network. Organism: Homo sapiens.

CIAO1 acts on [catalysis] BRIP1, ERCC2, NUBP1, NUBP2, POLD1, RTEL1.
CIAO1 is acted on by [expression control] FOSL2, FOXA2, SIX5, WT1.
CIAO1 is functionally linked, without direction, to [same complex] CIAO2B, CIAO3, MMS19.